Pathway: phospholipid metabolism
Organism: Wolbachia sp. subsp. Drosophila simulans (strain wRi)

Class: Lipid metabolism

Member: Phosphate acyltransferase, gene plsX (WRi_009340), UniProt C0R408, EC 2.3.1.274
  a fatty acyl-[ACP] + phosphate = an acyl phosphate + holo-[ACP] [RHEA:42292]
  Location: Cytoplasm
  Evidence for the pathway: by sequence model
